Regulon: LldR regulon
Species: Geobacter sulfurreducens PCA
Database: RegPrecise 3
Biological process: Lactate utilization
Effector: L-lactate
Regulator family: GntR/Others
Regulator locus tag: GSU1626
Regulog: LldR - Desulfuromonadales
Regulator type: Transcription factor
Regulation mode: repressor
Size: 5 genes in 2 operons
Method: comparative genomics reconstruction; positions are relative to the first gene's start codon

Regulated operons:
- lldG-lldEF. Sites: TAGTTGTCATACCAACT at -3 (score 5.1); AGTTGGTATTACAACTT at 106 (score 5.4). Genes: lldG (GSU1621): L-lactate dehydrogenase, hypothetical protein subunit LldG; lldEF (GSU1620): L-lactate dehydrogenase, Fe-S oxidoreductase subunit LldE / L-lactate dehydrogenase, Iron-sulfur cluster-binding subunit LldF.
- lldP-glcD-glcF. Sites: AAGTTGTAATACCAACT at -235 (score 5.4); AGTTGGTATGACAACTA at -126 (score 5.1). Genes: lldP (GSU1622): L-lactate permease; glcD (GSU1623): Predicted glycolate dehydrogenase, 2-subunit type (EC 1.1.99.14), iron-sulfur subunit GlcD; glcF (GSU1624): Predicted glycolate dehydrogenase, 2-subunit type (EC 1.1.99.14), iron-sulfur subunit GlcF.
